a long-chain 2-methyl-3-oxoacyl-CoA (cpd44046) in ModelSEED biochemistry

formula C35H55N7O18P3RS, charge -4; SMILES *CCCCCCCCCCC(=O)C(C)C(=O)SCCNC(=O)CCNC(=O)[C@H](O)C(C)(C)COP(=O)([O-])OP(=O)([O-])OC[C@H]1O[C@@H](n2cnc3c(N)ncnc32)[C@H](O)[C@@H]1OP(=O)([O-])[O-]

MetaCyc Long-Chain-2-Methyl-3-oxoacyl-CoAs

Formed in:
- Propionyl-CoA + a long-chain 2-methyl fatty acyl-CoA <=> CoA + a long-chain 2-methyl-3-oxoacyl-CoA (rxn57176)
- NAD + a long-chain (3S)-3-hydroxy-2-methylacyl-CoA <=> NADH + H+ + a long-chain 2-methyl-3-oxoacyl-CoA (rxn57359)